ModelSEED biochemistry: EC 1.14.13 (part 5 of 9)

1155 reactions.

R-nitrile:glutathione R-transferase (rxn12154): GSH + R-CN <=> HCN + R-S-Glutathione. EC 1.14.13.50, 2.5.1.18, 2.7.1.59, 3.2.1.14, 3.2.1.165, 4.1.3.3, 4.2.1.66, 5.1.3.8; KEGG R01201, R01206, R01207, R01408, R01410, R01811; MetaCyc 3.2.1.165-RXN, ACNEULY-RXN, CYANIDE-HYDRATASE-RXN, N-ACETYLGLUCOSAMINE-KINASE-RXN, RXN-16006, RXN-18082; BiGG ACGAMK, ACNML; also called ATP:N-acetyl-D-glucosamine 6-phosphotransferase; Formamide hydro-lyase; Glutathione S-transferase; N-Acetylneuraminate lyase
6-Oxocineole,NADPH:oxygen oxidoreductase (rxn02148): NADPH + O2 + H+ + 6-Oxocineole => H2O + NADP + 1,6,6-Trimethyl-2,7-dioxabicyclo[3.2.2]nonan-3-one. EC 1.14.13.51; KEGG R02995; MetaCyc 6-OXOCINEOLE-DEHYDROGENASE-RXN; Rhea 24324, 24325, 24326, 24327; also called 6-oxocineole dehydrogenase; 6-oxocineole oxygenase
formononetin,NADPH:oxygen oxidoreductase (3'-hydroxylating) (rxn02156): NADPH + O2 + H+ + Formononetin => H2O + NADP + Calycosin. EC 1.14.13.52; KEGG R03006; MetaCyc RXN-3762; also called Isoflavone 3'-hydroxylase
biochanin A,NADPH:oxygen oxidoreductase (3'-hydroxylating) (rxn07590): NADPH + O2 + H+ + Biochanin A => H2O + NADP + Pratensein. EC 1.14.13.52; KEGG R07776; MetaCyc RXN-3761; also called formononetin,NADPH:oxygen oxidoreductase (3'-hydroxylating); isoflavone 3'-hydroxylase; isoflavone 3'-monooxygenase
isoflavone 3'-hydroxylase (rxn23873): NADPH + O2 + H+ + Biochanin A => H2O + NADP + Pratensein. EC 1.14.13.52; KEGG R07776; MetaCyc RXN-3761; also called biochanin A,NADPH:oxygen oxidoreductase (3'-hydroxylating); formononetin,NADPH:oxygen oxidoreductase (3'-hydroxylating); isoflavone 3'-monooxygenase; obsolete duplicate of rxn07590, rxn23874
isoflavone 3'-hydroxylase (rxn23874): NADPH + O2 + H+ + Biochanin A => H2O + NADP + Pratensein. EC 1.14.13.52; KEGG R07776; MetaCyc RXN-3761; also called biochanin A,NADPH:oxygen oxidoreductase (3'-hydroxylating); formononetin,NADPH:oxygen oxidoreductase (3'-hydroxylating); isoflavone 3'-monooxygenase; obsolete duplicate of rxn07590, rxn23873
Isoflavone 3'-hydroxylase (rxn23875): NADPH + O2 + H+ + Formononetin => H2O + NADP + Calycosin. EC 1.14.13.52; KEGG R03006; MetaCyc RXN-3762; also called formononetin,NADPH:oxygen oxidoreductase (3'-hydroxylating); obsolete duplicate of rxn02156, rxn23876
Isoflavone 3'-hydroxylase (rxn23876): NADPH + O2 + H+ + Formononetin => H2O + NADP + Calycosin. EC 1.14.13.52; KEGG R03006; MetaCyc RXN-3762; also called formononetin,NADPH:oxygen oxidoreductase (3'-hydroxylating); obsolete duplicate of rxn02156, rxn23875
formononetin,NADPH:oxygen oxidoreductase (2'-hydroxylating) (rxn04415): NADPH + O2 + H+ + Formononetin => H2O + NADP + 2'-Hydroformononetin. EC 1.14.13.53, 1.14.13.89; KEGG R06560; MetaCyc ISOFLAVONE-2-HYDROXYLASE-RXN; also called 4'-methoxyisoflavone 2'-hydroxylase; isoflavone 2'-hydroxylase (ambiguous); isoflavone 2'-monooxygenase (ambiguous)
isoflavone,NADPH:oxygen oxidoreductase (2'-hydroxylating) (rxn07560): NADPH + O2 + H+ + Pseudobaptigenin => H2O + NADP + DMI. EC 1.14.13.53, 1.14.13.89; KEGG R07746; MetaCyc RXN-3765; not balanced as written (MI:H:7/O:-1|CI:1)
formononetin,NADPH:oxygen oxidoreductase (2'-hydroxylating) (rxn19944): NADPH + O2 + H+ + Formononetin => H2O + NADP + 2'-Hydroformononetin. EC 1.14.13.53, 1.14.13.89; KEGG R06560; MetaCyc ISOFLAVONE-2-HYDROXYLASE-RXN; also called 4'-methoxyisoflavone 2'-hydroxylase; isoflavone 2'-hydroxylase (ambiguous); isoflavone 2'-monooxygenase (ambiguous); obsolete duplicate of rxn04415, rxn19945
formononetin,NADPH:oxygen oxidoreductase (2'-hydroxylating) (rxn19945): NADPH + O2 + H+ + Formononetin => H2O + NADP + 2'-Hydroformononetin. EC 1.14.13.53, 1.14.13.89; KEGG R06560; MetaCyc ISOFLAVONE-2-HYDROXYLASE-RXN; also called 4'-methoxyisoflavone 2'-hydroxylase; isoflavone 2'-hydroxylase (ambiguous); isoflavone 2'-monooxygenase (ambiguous); obsolete duplicate of rxn04415, rxn19944
RXN-3765.n (rxn23877): NADPH + O2 + H+ + Pseudobaptigenin => H2O + NADP + 2',7-Dihydroxy-4',5'-methylenedioxyisoflavone. EC 1.14.13.53; KEGG R07746; MetaCyc RXN-3765
RXN-3765.r (rxn23878): NADPH + O2 + H+ + Pseudobaptigenin => H2O + NADP + 2',7-Dihydroxy-4',5'-methylenedioxyisoflavone. EC 1.14.13.53; KEGG R07746; MetaCyc RXN-3765; obsolete duplicate of rxn23877
Ketosteroid,NADPH:oxygen oxidoreductase (20-hydroxylating, ester-producing/20-hydroxylating, side-chain cleaving/17-hydroxylating, lactonizing) (rxn01585): NADPH + O2 + H+ + Progesterone => H2O + NADP + Testosterone acetate. EC 1.14.13.54; KEGG R02210; MetaCyc RXN-7817; Rhea 11700, 11701, 11702, 11703; also called 17alpha-hydroxyprogesterone, NADPH2:oxygen oxidoreductase (20-hydroxylating, side-chain cleaving); Ketosteroid,NADPH:oxygen oxidoreductase (20-hydroxylating,; androstenedione, NADPH2:oxygen oxidoreductase (17-hydroxylating, lactonizing); cleaving/17-hydroxylating, lactonizing)
ketosteroid,NADPH:oxygen oxidoreductase (20-hydroxylating,ester-producing) (rxn07202): NADPH + O2 + H+ + Ketosteroid <=> H2O + NADP + Steroid ester. EC 1.14.13.54; KEGG R07192; also called (20-hydroxylating,ester-producing); ketosteroid,NADPH:oxygen oxidoreductase; not balanced as written (CPDFORMERROR)
ketosteroid,NADPH:oxygen oxidoreductase (20-hydroxylating, side-chain cleaving/17-hydroxylating, lactonizing) (rxn07203): NADPH + O2 + H+ + Ketosteroid <=> H2O + NADP + Steroid lactone. EC 1.14.13.54; KEGG R07193; also called ketosteroid,NADPH:oxygen oxidoreductase (20-hydroxylating,; side-chain cleaving/17-hydroxylating, lactonizing); not balanced as written (CPDFORMERROR)
R08205 (rxn11739): NADPH + O2 + H+ + Androstenedione => H2O + NADP + Testololactone. EC 1.14.13.54; KEGG R08205; MetaCyc RXN-12713; Rhea 19561, 19562, 19563, 19564; also called 17alpha-hydroxyprogesterone, NADPH2:oxygen oxidoreductase (20-hydroxylating, side-chain cleaving); androstenedione, NADPH2:oxygen oxidoreductase (17-hydroxylating, lactonizing); ketosteroid monooxygenase; ketosteroid,NADPH:oxygen oxidoreductase (20-hydroxylating, ester-producing/20-hydroxylating, side-chain cleaving/17-hydroxylating, lactonizing)
R08206 (rxn11740): NADPH + O2 + 17alpha-Hydroxyprogesterone => H2O + NADP + Acetate + Androstenedione. EC 1.14.13.54; KEGG R08206; MetaCyc RXN-7819; Rhea 21628, 21629, 21630, 21631; also called 17alpha-hydroxyprogesterone, NADPH2:oxygen oxidoreductase (20-hydroxylating, side-chain cleaving); androstenedione, NADPH2:oxygen oxidoreductase (17-hydroxylating, lactonizing); ketosteroid monooxygenase; ketosteroid,NADPH:oxygen oxidoreductase (20-hydroxylating, ester-producing/20-hydroxylating, side-chain cleaving/17-hydroxylating, lactonizing)
17alpha-hydroxyprogesterone, NADPH2:oxygen oxidoreductase (20-hydroxylating, side-chain cleaving) (rxn17085): NADPH + O2 + H+ + Oxosteroids => H2O + NADP + Steroid-Esters. EC 1.14.13.54; MetaCyc 1.14.13.54-RXN; also called androstenedione, NADPH2:oxygen oxidoreductase (17-hydroxylating, lactonizing); ketosteroid monooxygenase; ketosteroid,NADPH:oxygen oxidoreductase (20-hydroxylating, ester-producing/20-hydroxylating, side-chain cleaving/17-hydroxylating, lactonizing); progesterone, NADPH2:oxygen oxidoreductase (20-hydroxylating, ester-producing)
protopine,NADPH:oxygen oxidoreductase (6-hydroxylating) (rxn03214): NADPH + O2 + H+ + Protopine => H2O + NADP + 6-Hydroxyprotopine. EC 1.14.13.55; KEGG R04699; MetaCyc 1.14.13.55-RXN; also called protopine 6-hydroxylase; protopine 6-monooxygenase
protopine 6-hydroxylase (rxn17086): NADPH + O2 + H+ + Protopine => H2O + NADP + 6-Hydroxyprotopine. EC 1.14.13.55; KEGG R04699; MetaCyc 1.14.13.55-RXN; also called protopine 6-monooxygenase; protopine,NADPH:oxygen oxidoreductase (6-hydroxylating); obsolete duplicate of rxn03214
dihydrosanguinarine,NADPH:oxygen oxidoreductase (10-hydroxylating) (rxn03217): NADPH + O2 + H+ + Dihydrosanguinarine => H2O + NADP + 10-Hydroxydihydrosanguinarine. EC 1.14.13.56; KEGG R04702; MetaCyc 1.14.13.56-RXN; also called dihydrosanguinarine 10-hydroxylase; dihydrosanguinarine 10-monooxygenase
dihydrosanguinarine 10-monooxygenase (rxn17087): NADPH + O2 + H+ + Dihydrosanguinarine => H2O + NADP + 10-Hydroxydihydrosanguinarine. EC 1.14.13.56; KEGG R04702; MetaCyc 1.14.13.56-RXN; also called dihydrosanguinarine 10-hydroxylase; dihydrosanguinarine,NADPH:oxygen oxidoreductase (10-hydroxylating); obsolete duplicate of rxn03217
Dihydrochelirubine,NADPH:oxygen oxidoreductase (12-hydroxylating) (rxn03222): NADPH + O2 + H+ + Dihydrochelirubine => H2O + NADP + 12-Hydroxychelirubine. EC 1.14.13.57; KEGG R04708; MetaCyc 1.14.13.57-RXN; also called dihydrochelirubine 12-hydroxylase; dihydrochelirubine 12-monooxygenase
dihydrochelirubine 12-hydroxylase (rxn17088): NADPH + O2 + H+ + Dihydrochelirubine => H2O + NADP + 12-Hydroxychelirubine. EC 1.14.13.57; KEGG R04708; MetaCyc 1.14.13.57-RXN; also called Dihydrochelirubine,NADPH:oxygen oxidoreductase (12-hydroxylating); dihydrochelirubine 12-monooxygenase; dihydrochelirubine,NADPH:oxygen oxidoreductase (12-hydroxylating); obsolete duplicate of rxn03222
benzoyl-CoA,NADPH:oxygen oxidoreductase (3-hydroxylating) (rxn01771): NADPH + O2 + H+ + Benzoyl-CoA => H2O + NADP + 3-Hydroxybenzoyl-CoA. EC 1.14.13.58; KEGG R02449; MetaCyc 1.14.13.58-RXN; Rhea 23216, 23217, 23218, 23219; also called benzoyl-CoA 3-hydroxylase; benzoyl-CoA 3-monooxygenase
L-lysine,NADPH:oxygen oxidoreductase (6-hydroxylating) (rxn00311): NADPH + O2 + L-Lysine => H2O + NADP + N6-Hydroxy-L-lysine. EC 1.14.13.59; KEGG R00448; MetaCyc 1.14.13.59-RXN; Rhea 23228, 23229, 23230, 23231; also called L-lysine 6-monooxygenase (NADPH); lysine N6-hydroxylase
L-lysine 6-monooxygenase (NADPH) (rxn17089): NADPH + O2 + L-Lysine => H2O + NADP + N6-Hydroxy-L-lysine. EC 1.14.13.59; KEGG R00448; MetaCyc 1.14.13.59-RXN; Rhea 23228, 23229, 23230, 23231; also called L-lysine,NADPH:oxygen oxidoreductase (6-hydroxylating); lysine N6-hydroxylase; obsolete duplicate of rxn00311
Quinolin-2-ol,NADH:oxygen oxidoreductase (8-hydroxylating) (rxn03498): NADH + O2 + H+ + 2-Quinolone => H2O + NAD + Quinolin-2,8-diol. EC 1.14.13.61; KEGG R05158; MetaCyc 1.14.13.61-RXN; Rhea 22080, 22081, 22082, 22083; also called 2-hydroxyquinoline 8-monooxygenase; 2-oxo-1,2-dihydroquinoline 8-monooxygenase; quinolin-2(1H)-one,NADH:oxygen oxidoreductase (8-oxygenating)
quinolin-4(1H)-one,NADH:oxygen oxidoreductase (3-oxygenating) (rxn03494): NADH + O2 + 2 H+ + Quinolin-4-ol => H2O + NAD + Quinoline-3,4-diol. EC 1.14.13.62; KEGG R05154; MetaCyc 1.14.13.62-RXN; Rhea 19325, 19326, 19327, 19328; also called 4-hydroxyquinoline 3-monooxygenase; quinolin-4(1H)-one 3-monooxygenase
3-hydroxyphenylacetate,NADH:oxygen oxidoreductase (6-hydroxylating) (rxn01821): NADH + O2 + H+ + 3-Hydroxyphenylacetate => H2O + NAD + Homogentisate. EC 1.14.13.63; KEGG R02515; MetaCyc 1.14.13.63-RXN; Rhea 22208, 22209, 22210, 22211; also called 3-hydroxyphenylacetate 6-hydroxylase; 3-hydroxyphenylacetate 6-monooxygenase; 3-hydroxyphenylacetate,NAD(P)H:oxygen oxidoreductase (6-hydroxylating)
3-hydroxyphenylacetate,NADPH:oxygen oxidoreductase (6-hydroxylating) (rxn01823): NADPH + O2 + H+ + 3-Hydroxyphenylacetate => H2O + NADP + Homogentisate. EC 1.14.13.63; KEGG R02517; MetaCyc 1.14.13.63-RXN; Rhea 22204, 22205, 22206, 22207; also called 3-hydroxyphenylacetate 6-hydroxylase; 3-hydroxyphenylacetate 6-monooxygenase; 3-hydroxyphenylacetate,NAD(P)H:oxygen oxidoreductase (6-hydroxylating)
3-hydroxyphenylacetate 6-monooxygenase (rxn17090): O2 + H+ + 3-Hydroxyphenylacetate + NADH-P-OR-NOP <=> H2O + Homogentisate + NAD-P-OR-NOP. EC 1.14.13.63; MetaCyc 1.14.13.63-RXN; also called 3-hydroxyphenylacetate 6-hydroxylase; 3-hydroxyphenylacetate,NAD(P)H:oxygen oxidoreductase (6-hydroxylating)
4-hydroxybenzoate,NADH:oxygen oxidoreductase (1-hydroxylating, decarboxylating) (rxn00961): NADH + O2 + 2 H+ + 4-Hydroxybenzoate => H2O + NAD + CO2 + Quinol. EC 1.14.13.64; KEGG R01297; MetaCyc 1.14.13.64-RXN; Rhea 16389, 16390, 16391, 16392; also called 4-hydroxybenzoate 1-hydroxylase; 4-hydroxybenzoate 1-monooxygenase; 4-hydroxybenzoate,NAD(P)H:oxygen oxidoreductase (1-hydroxylating, decarboxylating); 4-hydroxybenzoate,NADH:oxygen oxidoreductase (1-hydroxylating,
4-hydroxybenzoate,NADPH:oxygen oxidoreductase (1-hydroxylating, decarboxylating) (rxn00963): NADPH + O2 + 2 H+ + 4-Hydroxybenzoate => H2O + NADP + CO2 + Quinol. EC 1.14.13.64; KEGG R01299; MetaCyc 1.14.13.64-RXN; Rhea 16385, 16386, 16387, 16388; also called 4-hydroxybenzoate 1-hydroxylase; 4-hydroxybenzoate 1-monooxygenase; 4-hydroxybenzoate,NAD(P)H:oxygen oxidoreductase (1-hydroxylating, decarboxylating); 4-hydroxybenzoate,NADPH:oxygen oxidoreductase (1-hydroxylating,
4-hydroxybenzoate,NAD(P)H:oxygen oxidoreductase (1-hydroxylating, decarboxylating) (rxn17091): O2 + 2 H+ + 4-Hydroxybenzoate + NADH-P-OR-NOP <=> H2O + CO2 + Quinol + NAD-P-OR-NOP. EC 1.14.13.64; MetaCyc 1.14.13.64-RXN; also called 4-hydroxybenzoate 1-hydroxylase; 4-hydroxybenzoate 1-monooxygenase
2-hydroxycyclohexan-1-one,NADPH:oxygen 2-oxidoreductase (1,2-lactonizing) (rxn02349): NADPH + O2 + H+ + 2-Hydroxycyclohexan-1-one => H2O + NADP + 6-Hydroxyhexan-6-olide. EC 1.14.13.66; KEGG R03281; MetaCyc 1.14.13.66-RXN; Rhea 10648, 10649, 10650, 10651; also called (1,2-lactonizing); 2-hydroxycyclohexan-1-one,NADPH:oxygen 2-oxidoreductase; 2-hydroxycyclohexanone 2-monooxygenase
quinine, NADPH2:oxygen oxidoreductase (rxn03992): NADPH + O2 + H+ + Quinine => H2O + NADP + 3-Hydroxyquinine. EC 1.14.13.67; KEGG R05727; MetaCyc 1.14.13.67-RXN; also called quinine 3-hydroxylase; quinine 3-monooxygenase; quinine,NADPH:oxygen oxidoreductase
(Z)-4-hydroxyphenylacetaldehyde-oxime,NADPH:oxygen oxidoreductase (rxn03993): NADPH + O2 + H+ + (Z)-4-Hydroxyphenylacetaldehyde-oxime => 2 H2O + NADP + (S)-4-Hydroxymandelonitrile. EC 1.14.13.68; KEGG R05728; MetaCyc 1.14.13.68-RXN; also called (Z)-4-hydroxyphenylacetaldehyde oxime,NADPH:oxygen oxidoreductase; 4-hydroxybenzeneacetaldehyde oxime monooxygenase; 4-hydroxyphenylacetaldehyde oxime monooxygenase; 4-hydroxyphenylacetaldehyde oxime, NADPH2:oxygen oxidoreductase
CYP71E1 (rxn17092): NADPH + O2 + H+ + (Z)-4-Hydroxyphenylacetaldehyde-oxime => 2 H2O + NADP + (S)-4-Hydroxymandelonitrile. EC 1.14.13.68; KEGG R05728; MetaCyc 1.14.13.68-RXN; also called (Z)-4-hydroxyphenylacetaldehyde oxime,NADPH:oxygen oxidoreductase; (Z)-4-hydroxyphenylacetaldehyde-oxime,NADPH:oxygen oxidoreductase; 4-hydroxybenzeneacetaldehyde oxime monooxygenase; 4-hydroxyphenylacetaldehyde oxime monooxygenase; obsolete duplicate of rxn03993, rxn33496
4-hydroxyphenylacetaldehyde oxime monooxygenase (rxn33496): NADPH + O2 + H+ + (Z)-4-Hydroxyphenylacetaldehyde-oxime => 2 H2O + NADP + (S)-4-Hydroxymandelonitrile. EC 1.14.13.68; KEGG R05728; MetaCyc 1.14.13.68-RXN; also called (Z)-4-hydroxyphenylacetaldehyde oxime,NADPH:oxygen oxidoreductase; (Z)-4-hydroxyphenylacetaldehyde-oxime,NADPH:oxygen oxidoreductase; 4-hydroxybenzeneacetaldehyde oxime monooxygenase; 4-hydroxyphenylacetaldehyde oxime, NADPH2:oxygen oxidoreductase; obsolete duplicate of rxn03993, rxn17092
R05444 (rxn03744): NADH + O2 + H+ + Ethylene => H2O + NAD + Ethylene oxide. EC 1.14.13.69; KEGG R05444; MetaCyc RXN-17580
alkene,NADH:oxygen oxidoreductase (rxn03994): NADH + O2 + H+ + Propene => H2O + NAD + (R)-1,2-Epoxypropane. EC 1.14.13.69; KEGG R05729; MetaCyc 1.14.13.69-RXN; also called Alkene epoxygenase; Alkene monooxygenase
alkene,NADH:oxygen oxidoreductase (rxn03995): NADH + O2 + H+ + Propene => H2O + NAD + (S)-1,2-Epoxypropane. EC 1.14.13.69; KEGG R05730; MetaCyc RXN-8806; also called Alkene epoxygenase; Alkene monooxygenase
alkene,NADH:oxygen oxidoreductase (rxn04973): NADH + O2 + H+ + Propene => H2O + NAD + 1,2-Epoxypropane. EC 1.14.13.69; KEGG R07194; Rhea 11792, 11793, 11794, 11795
alkene monooxygenase (rxn25950): NADH + O2 + H+ + Propene => H2O + NAD + 12-EPOXYPROPANE. EC 1.14.13.69; MetaCyc RXN-9957; also called alkene epoxygenase; alkene,NADH:oxygen oxidoreductase
unnamed reaction (rxn42420): NADH + O2 + H+ + Chloroethylene => H2O + NAD + Chloroethylene oxide. EC 1.14.13.69; MetaCyc RXN-17581
rxn02619 (rxn02619): NADPH + O2 + Lanosterol => NADP + Formate + 2 H+ + 14-Demethyllanosterol. EC 1.14.13.70, 1.3.1.70; not balanced as written (CI:2)
Lanosterol,NADPH:oxygen oxidoreductase (14-methyl cleaving) (rxn03912): 3 NADPH + 3 O2 + 2 H+ + Lanosterol => 4 H2O + 3 NADP + Formate + 4,4-Dimethyl-5alpha-cholesta-8,14,24-trien-3beta-ol. EC 1.14.13.70; KEGG R05640; MetaCyc RXN3O-130
sterol,NADPH:oxygen oxidoreductase (14-methyl cleaving) (rxn03996): 3 NADPH + 3 O2 + 2 H+ + Obtusifoliol => 4 H2O + 3 NADP + Formate + delta8,14 -Sterol. EC 1.14.13.70; KEGG R05731; MetaCyc 1.14.13.70-RXN; also called lanosterol 14-demethylase; lanosterol 14alpha-demethylase; obtusufoliol 14-demethylase; sterol 14-demethylase
sterol 14-demethylase (rxn17093): 3 NADPH + 3 O2 + 2 H+ + Obtusifoliol => 4 H2O + 3 NADP + Formate + delta8,14 -Sterol. EC 1.14.13.70; KEGG R05731; MetaCyc 1.14.13.70-RXN; also called lanosterol 14-demethylase; lanosterol 14alpha-demethylase; obtusufoliol 14-demethylase; sterol 14alpha-demethylase; obsolete duplicate of rxn03996
sterol,NADPH:oxygen oxidoreductase (14-methyl cleaving) (rxn22210): 3 NADPH + 3 O2 + 2 H+ + 29-norlanosterol => 4 H2O + 3 NADP + Formate + 4alpha-methyl-5alpha-cholesta-8,14,24-trien-3beta-ol. EC 1.14.13.70; MetaCyc RXN-11881
RXN3O-130.r (rxn26736): 3 NADPH + 3 O2 + 2 H+ + Lanosterol => 4 H2O + 3 NADP + Formate + 4,4-Dimethyl-5alpha-cholesta-8,14,24-trien-3beta-ol. EC 1.14.13.70; KEGG R05640; MetaCyc RXN3O-130; also called Lanosterol,NADPH:oxygen oxidoreductase (14-methyl cleaving); obsolete duplicate of rxn03912, rxn26737
RXN3O-130.w (rxn26737): 3 NADPH + 3 O2 + 2 H+ + Lanosterol => 4 H2O + 3 NADP + Formate + 4,4-Dimethyl-5alpha-cholesta-8,14,24-trien-3beta-ol. EC 1.14.13.70; KEGG R05640; MetaCyc RXN3O-130; also called Lanosterol,NADPH:oxygen oxidoreductase (14-methyl cleaving); obsolete duplicate of rxn03912, rxn26736
RXN66-11.c (rxn26782): NADPH + O2 + H+ + 24,25-Dihydrolanosterol => H2O + NADP + 4,4-dimethyl-14alpha-hydroxymethyl-5alpha-cholesta-8-en-3beta-ol. EC 1.14.13.70; MetaCyc RXN66-11
RXN66-11.r (rxn26783): NADPH + O2 + H+ + 24,25-Dihydrolanosterol => H2O + NADP + 4,4-dimethyl-14alpha-hydroxymethyl-5alpha-cholesta-8-en-3beta-ol. EC 1.14.13.70; MetaCyc RXN66-11; obsolete duplicate of rxn26782
RXN66-12.c (rxn26784): NADPH + O2 + H+ + 4,4-dimethyl-14alpha-hydroxymethyl-5alpha-cholesta-8-en-3beta-ol => 2 H2O + NADP + 4,4-dimethyl-14alpha-formyl-5alpha-cholesta-8-en-3beta-ol. EC 1.14.13.70; MetaCyc RXN66-12
RXN66-12.r (rxn26785): NADPH + O2 + H+ + 4,4-dimethyl-14alpha-hydroxymethyl-5alpha-cholesta-8-en-3beta-ol => 2 H2O + NADP + 4,4-dimethyl-14alpha-formyl-5alpha-cholesta-8-en-3beta-ol. EC 1.14.13.70; MetaCyc RXN66-12; obsolete duplicate of rxn26784
RXN66-13.c (rxn26786): NADPH + O2 + 4,4-dimethyl-14alpha-formyl-5alpha-cholesta-8-en-3beta-ol => H2O + NADP + Formate + 4,4-dimethyl-5-alpha-cholesta-8,14-dien-3-beta-ol. EC 1.14.13.70; MetaCyc RXN66-13
RXN66-13.r (rxn26787): NADPH + O2 + 4,4-dimethyl-14alpha-formyl-5alpha-cholesta-8-en-3beta-ol => H2O + NADP + Formate + 4,4-dimethyl-5-alpha-cholesta-8,14-dien-3-beta-ol. EC 1.14.13.70; MetaCyc RXN66-13; obsolete duplicate of rxn26786
RXN66-303.c (rxn26892): NADPH + O2 + H+ + Lanosterol => H2O + NADP + 4,4-dimethyl-14alpha-hydroxymethyl-5alpha-cholesta-8,24-dien-3beta-ol. EC 1.14.13.70; MetaCyc RXN66-303
RXN66-303.r (rxn26893): NADPH + O2 + H+ + Lanosterol => H2O + NADP + 4,4-dimethyl-14alpha-hydroxymethyl-5alpha-cholesta-8,24-dien-3beta-ol. EC 1.14.13.70; MetaCyc RXN66-303; obsolete duplicate of rxn26892
RXN66-304.c (rxn26894): NADPH + O2 + H+ + 4,4-dimethyl-14alpha-hydroxymethyl-5alpha-cholesta-8,24-dien-3beta-ol => 2 H2O + NADP + 4,4-dimethyl-14alpha-formyl-5alpha-cholesta-8,24-dien-3beta-ol. EC 1.14.13.70; MetaCyc RXN66-304
RXN66-304.r (rxn26895): NADPH + O2 + H+ + 4,4-dimethyl-14alpha-hydroxymethyl-5alpha-cholesta-8,24-dien-3beta-ol => 2 H2O + NADP + 4,4-dimethyl-14alpha-formyl-5alpha-cholesta-8,24-dien-3beta-ol. EC 1.14.13.70; MetaCyc RXN66-304; obsolete duplicate of rxn26894
RXN66-305.c (rxn26896): NADPH + O2 + 4,4-dimethyl-14alpha-formyl-5alpha-cholesta-8,24-dien-3beta-ol => H2O + NADP + Formate + 4,4-Dimethyl-5alpha-cholesta-8,14,24-trien-3beta-ol. EC 1.14.13.70; MetaCyc RXN66-305
RXN66-305.r (rxn26897): NADPH + O2 + 4,4-dimethyl-14alpha-formyl-5alpha-cholesta-8,24-dien-3beta-ol => H2O + NADP + Formate + 4,4-Dimethyl-5alpha-cholesta-8,14,24-trien-3beta-ol. EC 1.14.13.70; MetaCyc RXN66-305; obsolete duplicate of rxn26896, rxn31033
RXN66-305 (rxn31033): NADPH + O2 + 4,4-dimethyl-14alpha-formyl-5alpha-cholesta-8,24-dien-3beta-ol => H2O + NADP + Formate + 4,4-Dimethyl-5alpha-cholesta-8,14,24-trien-3beta-ol. EC 1.14.13.70; MetaCyc RXN66-305; obsolete duplicate of rxn26896, rxn26897
- (rxn32090): NADPH + O2 + Lanosterol => NADP + Formate + 4 H+ + 4,4-Dimethyl-5alpha-cholesta-8,14,24-trien-3beta-ol. EC 1.14.13.70; not balanced as written (CI:4)
24,25-dihydrolanosterol 14-demethylase (rxn37747): 3 NADPH + 3 O2 + 2 H+ + 24,25-Dihydrolanosterol => 4 H2O + 3 NADP + Formate + 4,4-dimethyl-5-alpha-cholesta-8,14-dien-3-beta-ol. EC 1.14.13.70
N-methylcoclaurine 3'-hydroxylase (rxn03997): NADPH + O2 + H+ + (S)-N-Methylcoclaurine => H2O + NADP + (S)-3'-Hydroxy-N-methylcoclaurine. EC 1.14.13.71; KEGG R05732; MetaCyc 1.14.13.71-RXN; also called (S)-N-methylcoclaurine,NADPH:oxygen oxidoreductase (3'-hydroxylating); N-methylcoclaurine 3'-monooxygenase
4,4-dimethyl-5alpha-cholest-7-en-3beta-ol,NADH:oxygen oxidoreductase (hydroxylating) (rxn03104): NADH + O2 + H+ + 4,4-Dimethyl-5alpha-cholest-7-en-3beta-ol => H2O + NAD + 4beta-Hydroxymethyl-4alpha-methyl-5alpha-cholest-7-en-3beta-ol. EC 1.14.13.72; KEGG R04501; MetaCyc 1.14.13.72-RXN; also called (hydroxylating); 4,4-Dimethyl-5alpha-cholest-7-en-3beta-ol,hydrogen-donor:oxygen; 4,4-dimethyl-5alpha-cholest-7-en-3beta-ol,NAD(P)H:oxygen oxidoreductase (hydroxylating); 4,4-dimethyl-5alpha-cholest-7-en-3beta-ol,NADH:oxygen oxidoreductase
4beta-hydroxymethyl-4alpha-methyl-5alpha-cholest-7-en-3beta-ol,NADH:oxygen oxidoreductase (hydroxylating) (rxn03998): NADH + O2 + H+ + 4beta-Hydroxymethyl-4alpha-methyl-5alpha-cholest-7-en-3beta-ol => 2 H2O + NAD + 3beta-Hydroxy-4beta-methyl-5alpha-cholest-7-ene-4alpha-carbaldehyde. EC 1.14.13.72; KEGG R05733; MetaCyc RXN-6271; also called 4,4-dimethyl-5alpha-cholest-7-en-3beta-ol,NAD(P)H:oxygen oxidoreductase (hydroxylating); 4,4-dimethyl-5alpha-cholest-7-en-3beta-ol,hydrogen-donor:oxygen oxidoreductase (hydroxylating); 4-methylsterol oxidase; 4beta-hydroxymethyl-4alpha-methyl-5alpha-cholest-7-en-3beta-
4,4-dimethyl-5a-cholest-7-en-3b-ol,hydrogen-donor:oxygen (rxn03999): NAD + O2 + 2 H+ + 3beta-Hydroxy-4beta-methyl-5alpha-cholest-7-ene-4alpha-carbaldehyde => H2O + NADH + 3beta-Hydroxy-4beta-methyl-5alpha-cholest-7-ene-4alpha-carboxylate. EC 1.14.13.72; also called oxidoreductase (hydroxylating); not balanced as written (CI:-4)
4,4-dimethyl-5a-cholest-7-en-3b-ol,hydrogen-donor:oxygen oxidoreductase (hydroxylating) (rxn04001): NADPH + O2 + H+ + 4,4-Dimethyl-5alpha-cholest-7-en-3beta-ol => H2O + NADP + 4beta-Hydroxymethyl-4alpha-methyl-5alpha-cholest-7-en-3beta-ol. EC 1.14.13.72; KEGG R05736; MetaCyc 1.14.13.72-RXN; also called 4,4-dimethyl-5alpha-cholest-7-en-3beta-ol,NAD(P)H:oxygen oxidoreductase (hydroxylating); 4,4-dimethyl-5alpha-cholest-7-en-3beta-ol,hydrogen-donor:oxygen oxidoreductase (hydroxylating); 4-methylsterol oxidase; methylsterol hydroxylase
4,4-dimethyl-5a-cholest-7-en-3b-ol,hydrogen-donor:oxygen oxidoreductase (hydroxylating) (rxn04002): NADPH + O2 + H+ + 4beta-Hydroxymethyl-4alpha-methyl-5alpha-cholest-7-en-3beta-ol => 2 H2O + NADP + 3beta-Hydroxy-4beta-methyl-5alpha-cholest-7-ene-4alpha-carbaldehyde. EC 1.14.13.72; KEGG R05737; MetaCyc RXN-6271; also called 4,4-dimethyl-5alpha-cholest-7-en-3beta-ol,NAD(P)H:oxygen oxidoreductase (hydroxylating); 4,4-dimethyl-5alpha-cholest-7-en-3beta-ol,hydrogen-donor:oxygen oxidoreductase (hydroxylating); 4-methylsterol oxidase; methylsterol hydroxylase
4,4-dimethyl-5a-cholest-7-en-3b-ol,hydrogen-donor:oxygen oxidoreductase (hydroxylating) (rxn04003): NADPH + O2 + 3beta-Hydroxy-4beta-methyl-5alpha-cholest-7-ene-4alpha-carbaldehyde => H2O + NADP + 3beta-Hydroxy-4beta-methyl-5alpha-cholest-7-ene-4alpha-carboxylate. EC 1.14.13.72; KEGG R05738; MetaCyc RXN-6269; also called 4,4-dimethyl-5alpha-cholest-7-en-3beta-ol,NAD(P)H:oxygen oxidoreductase (hydroxylating); 4,4-dimethyl-5alpha-cholest-7-en-3beta-ol,hydrogen-donor:oxygen oxidoreductase (hydroxylating); 4-methylsterol oxidase; methylsterol hydroxylase
R07482 (rxn07313): 24-Methylenecycloartanol <=> Cycloeucalenol. EC 1.14.13.72; KEGG R07482; MetaCyc RXN-13897; not balanced as written (MI:C:-1/H:-2)
R07485 (rxn07316): 24-Ethylidene lophenol <=> delta7-Avenasterol. EC 1.14.13.72; KEGG R07485; not balanced as written (MI:C:-1/H:-2)
R07490 (rxn07321): 24-Methylene lophenol <=> Episterol. EC 1.14.13.72; KEGG R07490; not balanced as written (MI:C:-1/H:-2)
rxn07340 (rxn07340): NADPH + CO2 + H+ + 14-Demethyllanosterol => H2O + NADP + 4alpha-Methylzymosterol-4-carboxylate. EC 1.14.13.72; not balanced as written (MI:C:-1/H:-3/O:1|CI:-1)
3beta-hydroxy-4beta-methyl-5alpha-cholest-7-ene-4alpha-carbaldehyde,NADH:oxygen oxidoreductase (hydroxylating) (rxn11661): NADH + O2 + 3beta-Hydroxy-4beta-methyl-5alpha-cholest-7-ene-4alpha-carbaldehyde => H2O + NAD + 3beta-Hydroxy-4beta-methyl-5alpha-cholest-7-ene-4alpha-carboxylate. EC 1.14.13.72; KEGG R05734; MetaCyc RXN-6269; also called 3beta-hydroxy-4beta-methyl-5alpha-cholest-7-ene-4alpha-; 4,4-dimethyl-5alpha-cholest-7-en-3beta-ol,NAD(P)H:oxygen oxidoreductase (hydroxylating); 4,4-dimethyl-5alpha-cholest-7-en-3beta-ol,hydrogen-donor:oxygen oxidoreductase (hydroxylating); 4-methylsterol oxidase
R07509 (rxn11683): 3 NADPH + 3 O2 + 2 H+ + 14-Demethyllanosterol => 4 H2O + 3 NADP + 4alpha-Methylzymosterol-4-carboxylate. EC 1.14.13.72; KEGG R07509; also called 4,4-dimethylzymosterol 4-monooxygenase
methylsterol monooxygenase (rxn17094): O2 + H+ + 4,4-Dimethyl-5alpha-cholest-7-en-3beta-ol + NADH-P-OR-NOP <=> H2O + 4beta-Hydroxymethyl-4alpha-methyl-5alpha-cholest-7-en-3beta-ol + NAD-P-OR-NOP. EC 1.14.13.72; MetaCyc 1.14.13.72-RXN; also called 4,4-dimethyl-5alpha-cholest-7-en-3beta-ol,NAD(P)H:oxygen oxidoreductase (hydroxylating); 4,4-dimethyl-5alpha-cholest-7-en-3beta-ol,hydrogen-donor:oxygen oxidoreductase (hydroxylating); 4-methylsterol oxidase; methylsterol hydroxylase
methylsterol monooxygenase (rxn23451): 3 O2 + 2 H+ + 4,4-Dimethyl-5alpha-cholest-7-en-3beta-ol + 3 NADH-P-OR-NOP <=> 4 H2O + 3beta-Hydroxy-4beta-methyl-5alpha-cholest-7-ene-4alpha-carboxylate + 3 NAD-P-OR-NOP. EC 1.14.13.72; MetaCyc RXN-13188
methylsterol monooxygenase (rxn24145): O2 + 3beta-Hydroxy-4beta-methyl-5alpha-cholest-7-ene-4alpha-carbaldehyde + NADH-P-OR-NOP <=> H2O + 3beta-Hydroxy-4beta-methyl-5alpha-cholest-7-ene-4alpha-carboxylate + NAD-P-OR-NOP. EC 1.14.13.72; MetaCyc RXN-6269; also called 4,4-dimethyl-5alpha-cholest-7-en-3beta-ol,NAD(P)H:oxygen oxidoreductase (hydroxylating); 4,4-dimethyl-5alpha-cholest-7-en-3beta-ol,hydrogen-donor:oxygen oxidoreductase (hydroxylating); 4-methylsterol oxidase; methylsterol hydroxylase
methylsterol monooxygenase (rxn24146): O2 + H+ + 4beta-Hydroxymethyl-4alpha-methyl-5alpha-cholest-7-en-3beta-ol + NADH-P-OR-NOP <=> 2 H2O + 3beta-Hydroxy-4beta-methyl-5alpha-cholest-7-ene-4alpha-carbaldehyde + NAD-P-OR-NOP. EC 1.14.13.72; MetaCyc RXN-6271; also called 4,4-dimethyl-5alpha-cholest-7-en-3beta-ol,NAD(P)H:oxygen oxidoreductase (hydroxylating); 4,4-dimethyl-5alpha-cholest-7-en-3beta-ol,hydrogen-donor:oxygen oxidoreductase (hydroxylating); 4-methylsterol oxidase; methylsterol hydroxylase
RXN66-15.c (rxn26797): O2 + H+ + 4,4-Dimethyl-5alpha-cholesta-8-en-3beta-ol + NADH-P-OR-NOP <=> H2O + 4alpha-hydroxymethyl-4beta-methyl-5alpha-cholesta-8-en-3beta-ol + NAD-P-OR-NOP. EC 1.14.13.72; MetaCyc RXN66-15
RXN66-15.e (rxn26800): O2 + H+ + 4,4-Dimethyl-5alpha-cholesta-8-en-3beta-ol + NADH-P-OR-NOP <=> H2O + 4alpha-hydroxymethyl-4beta-methyl-5alpha-cholesta-8-en-3beta-ol + NAD-P-OR-NOP. EC 1.14.13.72; MetaCyc RXN66-15; obsolete duplicate of rxn26797, rxn26803
RXN66-15.r (rxn26803): O2 + H+ + 4,4-Dimethyl-5alpha-cholesta-8-en-3beta-ol + NADH-P-OR-NOP <=> H2O + 4alpha-hydroxymethyl-4beta-methyl-5alpha-cholesta-8-en-3beta-ol + NAD-P-OR-NOP. EC 1.14.13.72; MetaCyc RXN66-15; obsolete duplicate of rxn26797, rxn26800
RXN66-16.c (rxn26806): O2 + H+ + 4alpha-hydroxymethyl-4beta-methyl-5alpha-cholesta-8-en-3beta-ol + NADH-P-OR-NOP <=> 2 H2O + 4alpha-formyl-4beta-methyl-5alpha-cholesta-8-en-3beta-ol + NAD-P-OR-NOP. EC 1.14.13.72; MetaCyc RXN66-16
RXN66-16.e (rxn26809): O2 + H+ + 4alpha-hydroxymethyl-4beta-methyl-5alpha-cholesta-8-en-3beta-ol + NADH-P-OR-NOP <=> 2 H2O + 4alpha-formyl-4beta-methyl-5alpha-cholesta-8-en-3beta-ol + NAD-P-OR-NOP. EC 1.14.13.72; MetaCyc RXN66-16; obsolete duplicate of rxn26806, rxn26812
RXN66-16.r (rxn26812): O2 + H+ + 4alpha-hydroxymethyl-4beta-methyl-5alpha-cholesta-8-en-3beta-ol + NADH-P-OR-NOP <=> 2 H2O + 4alpha-formyl-4beta-methyl-5alpha-cholesta-8-en-3beta-ol + NAD-P-OR-NOP. EC 1.14.13.72; MetaCyc RXN66-16; obsolete duplicate of rxn26806, rxn26809
RXN66-17.c (rxn26827): O2 + 4alpha-formyl-4beta-methyl-5alpha-cholesta-8-en-3beta-ol + NADH-P-OR-NOP <=> H2O + 4alpha-carboxy-4beta-methyl-5alpha-cholesta-8-en-3beta-ol + NAD-P-OR-NOP. EC 1.14.13.72; MetaCyc RXN66-17
RXN66-17.e (rxn26830): O2 + 4alpha-formyl-4beta-methyl-5alpha-cholesta-8-en-3beta-ol + NADH-P-OR-NOP <=> H2O + 4alpha-carboxy-4beta-methyl-5alpha-cholesta-8-en-3beta-ol + NAD-P-OR-NOP. EC 1.14.13.72; MetaCyc RXN66-17; obsolete duplicate of rxn26827, rxn26833
RXN66-17.r (rxn26833): O2 + 4alpha-formyl-4beta-methyl-5alpha-cholesta-8-en-3beta-ol + NADH-P-OR-NOP <=> H2O + 4alpha-carboxy-4beta-methyl-5alpha-cholesta-8-en-3beta-ol + NAD-P-OR-NOP. EC 1.14.13.72; MetaCyc RXN66-17; obsolete duplicate of rxn26827, rxn26830
RXN66-20.c (rxn26850): O2 + H+ + 4alpha-methyl-cholesta-8-enol + NADH-P-OR-NOP <=> H2O + 4alpha-hydroxymethyl-5alpha-cholesta-8-en-3beta-ol + NAD-P-OR-NOP. EC 1.14.13.72; MetaCyc RXN66-20
RXN66-20.e (rxn26853): O2 + H+ + 4alpha-methyl-cholesta-8-enol + NADH-P-OR-NOP <=> H2O + 4alpha-hydroxymethyl-5alpha-cholesta-8-en-3beta-ol + NAD-P-OR-NOP. EC 1.14.13.72; MetaCyc RXN66-20; obsolete duplicate of rxn26850, rxn26856
RXN66-20.r (rxn26856): O2 + H+ + 4alpha-methyl-cholesta-8-enol + NADH-P-OR-NOP <=> H2O + 4alpha-hydroxymethyl-5alpha-cholesta-8-en-3beta-ol + NAD-P-OR-NOP. EC 1.14.13.72; MetaCyc RXN66-20; obsolete duplicate of rxn26850, rxn26853
RXN66-21.c (rxn26859): O2 + H+ + 4alpha-hydroxymethyl-5alpha-cholesta-8-en-3beta-ol + NADH-P-OR-NOP <=> 2 H2O + 4alpha-formyl-5alpha-cholesta-8-en-3beta-ol + NAD-P-OR-NOP. EC 1.14.13.72; MetaCyc RXN66-21
RXN66-21.e (rxn26862): O2 + H+ + 4alpha-hydroxymethyl-5alpha-cholesta-8-en-3beta-ol + NADH-P-OR-NOP <=> 2 H2O + 4alpha-formyl-5alpha-cholesta-8-en-3beta-ol + NAD-P-OR-NOP. EC 1.14.13.72; MetaCyc RXN66-21; obsolete duplicate of rxn26859, rxn26865